Organism: Anaeromyxobacter dehalogenans (strain 2CP-C)

Sub-pathway: (R)-pantoate from 3-methyl-2-oxobutanoate
Step 1 of 2: 3-methyl-2-oxobutanoate hydroxymethyltransferase, gene panB (Adeh_3682), UniProt Q2IFU2, EC 2.1.2.11
  (6R)-5,10-methylene-5,6,7,8-tetrahydrofolate + 3-methyl-2-oxobutanoate + H2O = 2-dehydropantoate + (6S)-5,6,7,8-tetrahydrofolate [RHEA:11824]
  Cofactors: Mg(2+)
  Location: Cytoplasm
  Function: Catalyzes the reversible reaction in which hydroxymethyl group from 5,10-methylenetetrahydrofolate is transferred onto alpha-ketoisovalerate to form ketopantoate.
  Evidence for the pathway: by sequence model

Sub-pathway: beta-alanine from L-aspartate
Step 1 of 1: Aspartate 1-decarboxylase, gene panD (Adeh_4051), UniProt Q2IGV9, EC 4.1.1.11
  L-aspartate + H(+) = beta-alanine + CO2 [RHEA:19497]
  Cofactors: pyruvate
  Location: Cytoplasm
  Evidence for the pathway: by sequence model

Sub-pathway: (R)-pantothenate from (R)-pantoate and beta-alanine
Step 1 of 1: Pantothenate synthetase, gene panC (Adeh_3681), UniProt Q2IFU3, EC 6.3.2.1
  (R)-pantoate + beta-alanine + ATP = (R)-pantothenate + AMP + diphosphate + H(+) [RHEA:10912]
  Location: Cytoplasm
  Evidence for the pathway: by sequence model

Pathway: (R)-pantothenate biosynthesis (cofactor biosynthesis) in Anaeromyxobacter dehalogenans (strain 2CP-C).
